Possible Homo sapiens genes, matched automatically to the figure's text: TLR2, TLR4, TLR3, TLR1, TLR6, TIRAP, MYD88, MAVS, TRAF6, FADD, TLR9, TLR8, TLR7, CGAS, IFI16, DDX41, CCL5, TAB2, TAB3, TAB1

Caption: Pattern recognition receptors, including Toll-like receptors, RIG-I-like receptors and DNA receptors, interact with their cognate adaptors and activate the canonical IKKαβγ complex. The TRAF molecules and TAB-TAK1 complex link distinct adaptors to the IKKαβ kinase. IKKα or IKKβ phosphorylates inhibitors of NF-κB that is subsequently degraded by the proteasome, releasing the p65-p50 dimer to translocate into the nucleus and up-regulate the expression of a large set of inflammatory cytokines. Dashed lines indicate that the signaling events are not well defined.
Paper: Recent advances on viral manipulation of NF-κB signaling pathway. Jun Zhao, et al. Curr Opin Virol. ;15:103-111. PMC4688235, F1
Pathway figure: Recent advances on viral manipulation of NFKB signaling pathway
